Possible Homo sapiens genes, matched automatically to the figure's text: HK2, GPI, NCOA4, LDHA, HK1, PFKFB3

Caption: The regulatory role of lactate in the pathology of Alzheimer’s disease and the mechanisms involved. (A) In astrocytes, the presence of Aβ and tau proteins has been shown to activate the KYN pathway by increasing IDO1 expression. This activation has been shown to result in impaired astrocytic metabolism, disrupted lactate flux, and reduced neuronal support [139]. GLP-1 has been demonstrated to attenuate the Aβ-induced decline in astrocytic glycolysis through the activation of the PI3K/Akt pathway, leading to reduced OXPHOS levels, lower ROS production, and enhanced astrocytic support for neurons [158]. (B) In neurons, the GLP-1-induced astrocytic lactate release, which improved neuronal survival. This process has been shown to promote axon and dendrite growth and enhance synaptic function [158]. (C) In microglia, lactate has been shown to regulate phagocytosis through the activation of GPR81 [109]. Furthermore, H4K12la has been implicated in disease progression by regulating key glycolytic enzyme genes [162]. H3K18la has been observed to modulate inflammation-associated pathways, such as NF-κB [165]. The lactylation of the K677 site on tau proteins has been observed to influence ferritinophagy and ferroptosis via the MAPK pathway [168]. This figure was created using BioRender (https://app.biorender.com/, accessed on 24 November 2025). Abbreviations: ↑, increase or activation; ⊥, decrease or inhibition; ⇢, a brief presentation of the facilitation mechanism; Aβ, amyloid β-protein; Akt, protein kinase B; ATP, adenosine triphosphate; GLP-1, glucagon-like peptide 1; GLUT, glucose transporter; GPR81, G protein-coupled receptor 81; HIF-1α, hypoxia inducible factor 1α; IDO1, indoleamine-2,3-dioxygenase 1; KYN, kynurenine; LDHA, lactate dehydrogenase A; MCT, monocarboxylate transporters; MAPK, mitogen-activated protein kinase; NCOA4, nuclear receptor coactivator 4; NF-κB, nuclear factor κB; PDH, pyruvate dehydrogenase; PDK, pyruvate dehydrogenase kinase; PI3K, phosphatidylinositol 3-kinase; PKM2, pyruvate kinase M2; ROS, reactive oxygen species; SASP, senescence-associated secretory phenotype; TRP, tryptophan
Paper: Beyond Fuel: Exercise-Induced Lactate as a Metabolic-Epigenetic Regulator in Central Nervous System Health and Disease. Boyi Zong, et al. Biomolecules. 2026 Jan;16(1). PMC12838923, F3
Pathway figure: Regulatory role of lactate in the pathology of Alzheimer’s disease and the mechanisms involved
